MNXR102099: Dicarboxylate/tricarboxylate carrier (oaa:icit), mitochondrial

Reaction: oxaloacetate [side 1] + isocitrate(3-) [side 2] = oxaloacetate [side 2] + isocitrate(3-) [side 1]
Mass and charge balanced. Transport between compartments.
Compounds:
- oxaloacetate (MNXM46; chebi:16452), C4H2O5, charge -2, SMILES O=C([O-])CC(=O)C(=O)[O-]
- isocitrate(3-) (MNXM89661; chebi:16087), C6H5O7, charge -3, SMILES O=C([O-])CC(C(=O)[O-])C(O)C(=O)[O-]

The same reaction in each source database:
- BiGG OAAICITtm (Dicarboxylate/tricarboxylate carrier (oaa:icit), mitochondrial): Isocitrate [cytosol] + Oxaloacetate [mitochondrion] = Oxaloacetate [cytosol] + Isocitrate [mitochondrion]
- ModelSEED rxn34519 (Dicarboxylate/tricarboxylate carrier (oaa:icit), mitochondrial; Dicarboxylate/tricarboxylate carrier (oaa:icit); R_OAAICITtm): Oxaloacetate [inside] + Isocitrate [outside] = Oxaloacetate [outside] + Isocitrate [inside]
